GTF3C1: innate immunity interactions
Curated in InnateDB. Organism: Homo sapiens.

EED interacts with GTF3C1 (physical association). anti bait coimmunoprecipitation, epithelial cell, prostate gland, PMID 24457600; affinity chromatography technology, PMID 24457600